Citrate cycle (TCA cycle) in Corynebacterium striatum
Subsystem of iCstr1054FB23 (BioModels MODEL2304270001), a genome-scale metabolic model of Corynebacterium striatum. It holds 7 reactions and 9 genes.

1. Fumarase, EC 4.2.1.2
   Fumarate + H2O ⇌ L-Malate  (default)
   Genes: I6I11_00735

2. Malate dehydrogenase, EC 1.1.1.299, 1.1.1.37
   L-Malate + NAD+ ⇌ H+ + NADH + Oxaloacetate  (default)
   Genes: I6I11_05540 or I6I11_05865

3. Citrate synthase, EC 2.3.3.1, 2.3.3.16, 2.3.3.3
   Acetyl-CoA + H2O + Oxaloacetate → Citrate + CoA + H+  (default)
   Genes: I6I11_13415

4. Phosphoenolpyruvate carboxykinase (GTP), EC 4.1.1.32
   GTP + Oxaloacetate → CO2 + GDP + Phosphoenolpyruvate  (default)
   Genes: I6I11_07975

5. Pyruvate carboxylase, EC 6.4.1.1
   ATP + Bicarbonate + Pyruvate → ADP + H+ + Oxaloacetate + Phosphate  (default)
   Genes: I6I11_12315

6. Succinyl-CoA:acetate CoA transferase, EC 2.8.3.18
   Acetate + Succinyl-CoA ⇌ Acetyl-CoA + Succinate  (default)
   Genes: I6I11_06610

7. Succinyl-CoA synthetase (ADP-forming), EC 6.2.1.5
   ATP + CoA + Succinate ⇌ ADP + Phosphate + Succinyl-CoA  (default)
   Genes: I6I11_06610 or (I6I11_09225 and I6I11_09230)